A KEGG ortholog group

## Pathways
- Complement and coagulation cascades (map04610)

## Functional classification
- KEGG Orthology (KO) > Brite Hierarchies > Protein families: metabolism > Peptidases and inhibitors
- KEGG Orthology (KO) > Brite Hierarchies > Protein families: signaling and cellular processes > Glycosaminoglycan binding proteins
- Peptidases and inhibitors > Peptidase inhibitors > Family I2: Kunitz - BPTI family
- Glycosaminoglycan binding proteins > Heparan sulfate / Heparin > Coagulation and fibrinolysis

The ortholog described above: tissue factor pathway inhibitor
KEGG ortholog K03909
Symbol: TFPI

## Genes in model organisms
- Homo sapiens (human): TFPI
- Mus musculus (house mouse): Tfpi
- Rattus norvegicus (rat): Tfpi
- Danio rerio (zebrafish): tfpia

## Cross-references
- GO: 0004867

## References
- Wun TC et al. Cloning and characterization of a cDNA coding for the lipoprotein-associated coagulation inhibitor shows that it consists of three tandem Kunitz-type inhibitory domains. J Biol Chem 263:6001-4 (1988) PMID:2452157
- Wood JP et al. Tissue factor pathway inhibitor-alpha inhibits prothrombinase during the initiation of blood coagulation. Proc Natl Acad Sci U S A 110:17838-43 (2013) doi:10.1073/pnas.1310444110
